Caption: A. Helicases involved in DNA repair and fork stabilization enable cancer cells to cope with elevated replication stress induced upon oncogene activation. Oncogene-induced origin activation results in replication stalling/collapse due to increased inter-origin distance, reduced dNTP pool, increased transcription-replication interference, and head-to-tail fork collisions []. ATR-Chk1 pathway activation upon oncogene-induced replication stress promotes cancer cell fitness to evade the DNA damage response (DDR) barrier (e.g., TP53 loss) []. ATR phosphorylation of RecQs (e.g., WRN) stabilizes forks, prevents DSB formation, and ensures replication resumption, thereby enabling cancer cell proliferation []. B. Cancer cells gain replicative immortality by activating telomere maintenance mechanisms (TMM) including telomerase expression or ALT. In ALT-positive cancer cells, WRN and BLM helicases dissemble HR intermediates, thereby promoting telomere lengthening [–]. FANCM cooperates with BLM/BRCA1 to mitigate replication stress at ALT telomeres by resolving non-canonical DNA structures []. C. Helicases confer a proliferative advantage to cancer cells by resolving non-canonical DNA structures. Cancer-related genes that undergo somatic copy number amplification (e.g. c-MYC) are characterized by abundant predicted G-quadruplex (G4) forming sequences in their promoter regions []. Because promoter G4 stabilization may repress transcription []. G4-resolving helicases (e.g., WRN) promote oncogene expression and increase cancer cell proliferation []. However, in some cases increased G4 formation is correlated with elevated transcriptional activity [], suggesting G4 resolution in regulatory regions may repress transcription []. D. Helicases enable cancer cells to gain replicative immortality, leading to tumorigenesis.
Paper: Synthetic Lethal Interactions of RECQ Helicases. Arindam Datta, et al. Trends Cancer. ;7(2):146-161. PMC7855770, F1
Pathway figure: Involvement of DNA helicases to promote cancer cell growth and tumor development
